Endocrine Influence on Cardiac Metabolism in Development and Regeneration
Endocrine Influence on Cardiac Metabolism in Development and Regeneration. Niall Graham, et al. Endocrinology. 2021 Sep;162(9):bqab081. PMC8282123, F1

Thyroid hormone and glucocorticoids contribute to the differential metabolism of fetal and adult cardiomyocytes. The predominant ATP generation pathways in the fetal (orange arrows) and adult (blue arrows) cardiomyocytes are shown. The fetal heart primarily relies on glycolysis, with some glucose and lactate oxidation. The adult heart chiefly oxidizes fatty acids but is metabolically flexible. Thyroid hormone in the form of T3 activates TRs α and β directly or downstream of conversion from T4. Upon activation by T3, TRs trigger the expression of several mitochondrial biogenesis, beta-oxidation and electron transport chain related genes. TRβ also promotes oxidative consumption of triglycerides without T3. Glucocorticoid receptor (GR) has similarly been linked to pro-OXPHOS and beta-oxidation pathways in adult CMs and is essential for adult heart function. ATP generated in the mitochondria travels by simple diffusion during development, but creatine kinase (CK) shuttling and direct adenine nucleotide channeling (DANC) ensure rapid transferral in the adult cardiomyocyte to sites of consumption. Abbreviations: ANT, adenine nucleotide translocator; Cr, creatine; PPP, pentose phosphate pathway; F6P, fructose-6-phosphate; β-OX, beta-oxidation; G6P, glucose-6-phosphate; HBP, hexosamine biosynthetic pathway; PCr, phosphocreatine; TCAC, tricarboxylic acid cycle.

Automatic matches of the figure's words to Homo sapiens gene names (unchecked): ACY1, TRB, TRA, GC
